Relations of Homo sapiens MGAT4C in Comparative Toxicogenomics Database, through Pathway Commons

MGAT4C is affected by 2-palmitoylglycerol [PMID 37199045]; 4-\{[(5,5,8,8-tetramethyl-5,6,7,8-tetrahydronaphthalen-2-yl)carbonyl]amino\}benzoic acid [PMID 16982809]; 5-aza-2'-deoxycytidine [PMID 23300844]; N-methyl-4-phenylpyridinium [PMID 24810058]; Rosiglitazone [PMID 16982809]; S-(1,2-dichlorovinyl)-L-cysteine [PMID 35811015]; aflatoxin B1 [PMID 30157460]; all-trans-retinoic acid [PMID 21934132]; aristolochic acid A [PMID 33212167]; benzo[a]pyrene [PMID 17879257, 22316170, 27901495]; bisphenol A [PMID 28505145, 31601247]; cadmium atom [PMID 35301059]; cisplatin [PMID 23300844]; fulvestrant [PMID 31601247]; lipopolysaccharide [PMID 35811015]; rotenone [PMID 29955902]; silicon dioxide [PMID 23806026]; triclosan [PMID 30510588].